Reaction: 7 malonyl-CoA (MNXM1106093) + Hexanoyl-ACP (MNXM728621) = noranthrone (MNXM12483) + 7 CO2 (MNXM13) + 7 CoA (MNXM727276) + ACP (MNXM740696) + 2 H2O (WATER)
Not balanced or not checked.
Compounds:
- malonyl-CoA (MNXM1106093; chebi:57384), C24H33N7O19P3S, charge -5, SMILES CC(C)(COP(=O)([O-])OP(=O)([O-])OC[C@H]1O[C@@H](N2C=NC3=C2N=CN=C3N)[C@H](O)[C@@H]1OP(=O)([O-])[O-])[C@@H](O)C(=O)NCCC(=O)NCCSC(=O)CC(=O)[O-]
- Hexanoyl-ACP (MNXM728621; seedM:cpd11472)
- noranthrone (MNXM12483; chebi:77904), C20H19O6, charge -1, SMILES CCCCCC(=O)C1=C(O)C=C2CC3=C(C(=O)C2=C1O)C(O)=CC([O-])=C3
- CO2 (MNXM13; chebi:16526), CO2, charge 0, SMILES O=C=O
- CoA (MNXM727276; chebi:57287), C21H32N7O16P3S, charge -4, SMILES CC(C)(COP(=O)([O-])OP(=O)([O-])OC[C@H]1O[C@@H](N2C=NC3=C2N=CN=C3N)[C@H](O)[C@@H]1OP(=O)([O-])[O-])[C@@H](O)C(=O)NCCC(=O)NCCS
- ACP (MNXM740696; seedM:cpd11493)
- H2O (WATER; mnx:WATER), H2O, charge 0, SMILES [H]O[H]

The same reaction in each source database:
- ModelSEED: 8 H+ + 7 Malonyl-CoA + Hexanoyl-ACP = 2 H2O + 7 CoA + 7 CO2 + ACP + norsolorinate anthrone

Names: malonyl-CoA:hexanoate malonyltransferase (norsolorinic acid anthrone-forming); noranthrone synthase
EC numbers: 2.3.1.221 (noranthrone synthase)
Source identifiers: ModelSEED rxn40096
MetaNetX MNXR183324
